Reaction: 3 hydroxy 5Z 8Z tetradecedienyl CoA = Trans cis cis tetradec 2 5 8 trienoyl CoA + H2O
Not balanced or not checked.
Compounds:
- 3 hydroxy 5Z 8Z tetradecedienyl CoA (MNXM1092467; biggM:R_3htd58coa)
- Trans cis cis tetradec 2 5 8 trienoyl CoA (MNXM1094261; biggM:td58_2_coa)
- H2O (WATER; mnx:WATER), H2O, charge 0, SMILES [H]O[H]

The same reaction in each source database:
- BiGG: H2O H2O + Trans cis cis tetradec 2 5 8 trienoyl CoA = 3 hydroxy  5Z 8Z  tetradecedienyl CoA

Names: 3 hydroxyacyl Coa dehydratase 3R 3 hydroxy 5Z 8Z tetradecedienyl CoA

Source identifiers: BiGG RECOAH24
MetaNetX MNXR162532
